Pathway figure: Polyamine biosynthetic pathway in B
Paper: N-Carbamoylputrescine Amidohydrolase of Bacteroides thetaiotaomicron, a Dominant Species of the Human Gut Microbiota. Hiromi Shimokawa, et al. Biomedicines. 2023 Apr;11(4). PMC10135574, F1

Caption: Polyamine biosynthetic pathway in B. thetaiotaomicron. The pathway is shown with the corresponding enzymes, which were predicted by BLASTP analyses in our previous study [45]. NCPAH, the enzyme analyzed in this study, is indicated by red characters, while the enzyme analyzed in our previous study is shown by blue characters. The other predicted enzymes are shown by orange characters. The abbreviations are as follows. SpeA: arginine decarboxylase; AIH: agmatine deiminase/iminohydrolase; NCPAH: N-carbamoylputrescine amidohydrolase; CASDH, carboxyspermidine dehydrogenase; CASDC: carboxyspermidine decarboxylase; PotABCD: ATP-binding cassette transporter for spermidine.
